Pathway figure: Distribution of genes in the TNF signaling pathway
Paper: Anti-inflammatory activity of Curcuma wanenlueanga Saensouk, Thomudtha & Boonma rhizomes and the search for its bioactive markers by harmonizing bioassay-guided isolation and network pharmacology. Wisuwat Thongphichai, et al. BMC Complement Med Ther. 2025;25(NA). PMC12004807, F6
Candidate Homo sapiens genes, from OCR of the figure and alias matching: CYLD, NEB, ITCH, FADD, XIAP, CXCL10, C2, LIF, IL15, MLKL, 100187907

Caption: The distribution of genes in the TNF signaling pathway. → represents the activation effect, T arrows represent the inhibition effect, and dashed lines represent activation or inhibition effects. The intersection genes are highlighted in red
